MNXR162769: Sulfoquinovose isomerase

Reaction: 6-deoxy-6-sulphofructose = Sulphoquinovose
Not balanced or not checked.

The same reaction in each source database:
- BiGG SQVOSI (Sulfoquinovose isomerase): 6-deoxy-6-sulphofructose = Sulphoquinovose
